Curated chemical-gene interactions, Comparative Toxicogenomics Database
Organism: Rattus norvegicus

The compound results in decreased activity of protein:
- Ache (PMID 14631503)

Effects on cell and tissue processes:
- the compound results in decreased helper T cell enhancement of B cell mediated immune response, in Spleen, Lymphocytes (PMID 14631503)
- the compound results in decreased positive regulation of type IV hypersensitivity, in Foot (PMID 14631503)

Compound: lewisite (MeSH C035965)
